Reaction: CDP-1,2-diacyl-sn-glycerol(16:0/16:0) (MNXM1092654) + sn-glycerol 3-phosphate (MNXM66) = CMP (MNXM1103302) + Phosphatidylglycerophosphate (dihexadecanoyl, n-C16:0) (MNXM734044)
Not balanced or not checked.
Compounds:
- CDP-1,2-diacyl-sn-glycerol(16:0/16:0) (MNXM1092654; biggM:cdp12dgr160)
- sn-glycerol 3-phosphate (MNXM66; chebi:57597), C3H7O6P, charge -2, SMILES O=P([O-])([O-])OC[C@H](O)CO
- CMP (MNXM1103302; chebi:60377), C9H12N3O8P, charge -2, SMILES NC1=NC(=O)N([C@@H]2O[C@H](COP(=O)([O-])[O-])[C@@H](O)[C@H]2O)C=C1
- Phosphatidylglycerophosphate (dihexadecanoyl, n-C16:0) (MNXM734044; biggM:pgp160), C38H74O13P2, charge -2, SMILES CCCCCCCCCCCCCCCC(=O)OCC(COP(=O)([O-])OCC(O)COP(=O)([O-])O)OC(=O)CCCCCCCCCCCCCCC

The same reaction in each source database:
- BiGG: CMP C9H12N3O8P + H+ + Phosphatidylglycerophosphate (dihexadecanoyl, n-C16:0) = Glycerol 3-phosphate + CDP-1,2-diacyl-sn-glycerol(16:0/16:0)

Names: Phosphatidylglycerol phosphate synthetase (16:0/16:0) mitochondria

Source identifiers: BiGG PGPS_PALM_PALM_h, BiGG PGPS_PALM_PALM_m
MetaNetX MNXR160576
